MED22: pathway-derived functional interactions
Reactome functional interaction network. Organism: Homo sapiens.

MED22 acts on and is inhibited (-) by [activation, inhibition] TGFB1, TNF, WNT1, WNT10B.
MED22 inhibits (-) and is acted on by [activation, inhibition, same reaction] CEBPA.
MED22 is acted on by [expression control] BRCA1, TAF1.
MED22 is functionally linked, without direction, to [same complex, same reaction, shared input] CREBBP, HELZ2, NCOA1, NCOA2, RXRA.
MED22 is functionally linked, without direction, to [same complex, same reaction] MED1.
MED22 is functionally linked, without direction, to [same complex, shared input] EP300, FAM120B, NCOA3, PPARG, PPARGC1A, THRAP3.
MED22 is functionally linked, without direction, to [same complex] CCNC, CDK19, CDK8, MED10, MED11, MED12, MED13, MED13L, MED14, MED15, MED16, MED17, MED18, MED19, MED20, MED21, MED23, MED24, MED25, MED26, MED27, MED28, MED29, MED30, MED31, MED4, MED6, MED7, MED8, MED9.
MED22 is functionally linked, without direction, to [same reaction] CARM1, CCND3, CDK4, CEBPB, CHD9, EBF1, NCOA6, PPARA, SMARCD3, TBL1X, TBL1XR1, TGS1.
MED22 is functionally linked, without direction, to [shared input] FABP4, HDAC3, NCOR1, NCOR2.